An enzyme

This enzyme is Transferred to 7.2.2.3.
EC 3.6.3.7
Class: Hydrolases > Acting on acid anhydrides > Acting on acid anhydrides to catalyse transmembrane movement of substances

[Comment]
Transferred entry: Na+-exporting ATPase. Now EC 7.2.2.3, P-type Na+ transporter

[History]
EC 3.6.3.7 created 2000, modified 2001, transferred 2018 to EC 7.2.2.3, deleted 2018
